Atxn10 (MGI:MGI:1859293)
Organism: Mus musculus
Type: Gene Ontology causal activity model

Annotated activities:
- Atxn10 acts causally upstream of or within cilium assembly (occurs in kidney inner medulla collecting duct epithelial cell) [PMID 21565611]